Reaction: 2 H(+) (MNXM1) + ATP (MNXM3) + ADP (MNXM40333) = P(1),P(5)-bis(5'-adenosyl) pentaphosphate (MNXM2412) + H2O (WATER)
Mass and charge balanced.
Compounds:
- H(+) (MNXM1; mnx:PROTON), H, charge 1, SMILES [H+]
- ATP (MNXM3; chebi:30616), C10H12N5O13P3, charge -4, SMILES NC1=NC=NC2=C1N=CN2[C@@H]1O[C@H](COP(=O)([O-])OP(=O)([O-])OP(=O)([O-])[O-])[C@@H](O)[C@H]1O
- ADP (MNXM40333; chebi:456216), C10H12N5O10P2, charge -3, SMILES NC1=NC=NC2=C1N=CN2[C@@H]1O[C@H](COP(=O)([O-])OP(=O)([O-])[O-])[C@@H](O)[C@H]1O
- P(1),P(5)-bis(5'-adenosyl) pentaphosphate (MNXM2412; chebi:62041), C20H24N10O22P5, charge -5, SMILES NC1=NC=NC2=C1N=CN2[C@@H]1O[C@H](COP(=O)([O-])OP(=O)([O-])OP(=O)([O-])OP(=O)([O-])OP(=O)([O-])OC[C@H]2O[C@@H](N3C=NC4=C(N)N=CN=C43)[C@H](O)[C@@H]2O)[C@@H](O)[C@H]1O
- H2O (WATER; mnx:WATER), H2O, charge 0, SMILES [H]O[H]

The same reaction in each source database:
- BiGG: ADP C10H12N5O10P2 + ATP C10H12N5O13P3 + 2 H+ = P1,P5-Bis(5'-adenosyl) pentaphosphate + H2O H2O
- KEGG: Bis(5'-adenosyl) pentaphosphate + H2O <=> ATP + ADP
- MetaCyc: P1,P5-bis(5'-adenosyl) pentaphosphate + H2O => ADP + ATP + 2 H+
- Rhea: P(1),P(5)-bis(5'-adenosyl) pentaphosphate + H2O = ADP + ATP + 2 H(+)
- SABIO-RK: H2O + Bis(5'-adenosyl) pentaphosphate = ATP + ADP
- ModelSEED: H2O + Bis(5'-adenosyl) pentaphosphate = ATP + ADP

Names: Ap5A hydrolase; P1,P5-bis(5'-adenosyl)pentaphosphate nucleotidohydrolase (ATP-forming); R09880; diadenosine hexaphosphate hydrolase (ATP-forming); bis(5'-nucleosyl)-tetraphosphatase (symmetrical); 8-oxo-dGTP diphosphatase
EC numbers: 3.6.1; 3.6.1.41 (bis(5'-nucleosyl)-tetraphosphatase (symmetrical)); 3.6.1.55 (8-oxo-dGTP diphosphatase); 3.6.1.61 (diadenosine hexaphosphate hydrolase (ATP-forming))
Source identifiers: BiGG AP5AH, KEGG R09880, MetaCyc RXN-10966, Rhea 30527, SABIO-RK 14921, ModelSEED rxn08137
MetaNetX MNXR95859
